2-Methyl-1-nitroanthraquinone
KEGG compound C19264

Properties:
  Formula: C15H9NO4
  Exact mass: 267.0532
  Mol weight: 267.24

Cross-references:
  CAS: 129-15-7
  PubChem: 124489936
  ChEBI: 82345
